Stabilization of p53
Signed pathway graph from Reactome. Organism: Homo sapiens.

ATP activates or gives rise to (+) ADP; TP53
UniProt:Q13315 ATM activates or gives rise to (+) TP53; UniProt:Q00987 MDM2
TP53 activates or gives rise to (+) ADP

Genes (3): ATM, MDM2, TP53